D-galactose degradation IV (MetaCyc pathway; reactions matched in BKMS-react)

- no enzyme assigned; glucuronate reductase (EC 1.1.1.19) [Homo sapiens AKR1A1; Mus musculus Akr1a1]; alcohol dehydrogenase (NADP+) (EC 1.1.1.2) [Homo sapiens AKR1A1, AKR7A3; Mus musculus Akr1a1; Saccharomyces cerevisiae S288C ADH6, ADH7, YPR1; Escherichia coli K-12 ahr, dkgA, dkgB, gpr, yahK, yeaE, yqhD]; aldose reductase (EC 1.1.1.21) [Homo sapiens AKR1B1; Mus musculus Akr1b7, Akr1b8, Akr1b1; Saccharomyces cerevisiae S288C GRE3]; D-xylose reductase [NAD(P)H] (EC 1.1.1.307); D-xylose reductase (NADPH) (EC 1.1.1.431) [Saccharomyces cerevisiae S288C GRE3]: D-galactose + NADPH = dulcitol + NADP+
   note: NADH (see R01093); natural substrates
   ids: KEGG R01095; MetaCyc RXN-12078; SABIO-RK 1357,14995; BRENDA BS187758
-  (EC 1.1.1); L-arabinitol 4-dehydrogenase (EC 1.1.1.12); galactitol 2-dehydrogenase (EC 1.1.1.16): galactitol + NAD+ = L-xylo-3-hexulose + NADH
   note: natural substrates
   ids: MetaCyc RXN-12079; SABIO-RK 7947; BRENDA BS373239
- no enzyme assigned;  (EC 1.1.1): NADPH + L-xylo-3-hexulose + H+ = D-sorbitol + NADP+
   note: natural substrates
   ids: MetaCyc RXN-12080; SABIO-RK 14939
Gene names in square brackets are Swiss-Prot proteins with that EC number.